Hedgehog signaling pathway plays an important role in gastrointestinal carcinogenesis, the tumor microenvironment and cancer stem cells
Hedgehog signaling in gastrointestinal carcinogenesis and the gastrointestinal tumor microenvironment. Jinghui Zhang, et al. Acta Pharm Sin B. 2021 Mar;11(3):609-620. PMC7982428, F3

The Hedgehog signaling pathway plays an important role in gastrointestinal carcinogenesis, the tumor microenvironment and cancer stem cells. GIT, gastrointestinal tract; GI, gastrointestinal; CSCs, cancer stem cells; HH, Hedgehog; SHH, Sonic Hedgehog; SMO, Smoothened; PTCH, Patched; GLI, glioma-associated oncogene homologue.
